A compound

[Properties]
- Formula: C17H19F3N6O6S
- Exact mass: 492.1039
- Mol weight: 492.4296

[Classification]
- Pesticides > Pesticides > Herbicides > Sulfonylurea herbicides

Name of this compound: Triflusulfuron-methyl
KEGG compound C18901

[Cross-references]
- CAS: 126535-15-7
- PubChem: 124489573
- ChEBI: 82047
